sodium arsenite
Hypophthalmichthys nobilis, Comparative Toxicogenomics Database, MeSH C017947

Sodium arsenite results in decreased expression of mRNA:
- THRAA, THRB (PMID 26513566)

Effects on cell and tissue processes:
- sodium arsenite results in increased positive regulation of thyroid hormone generation, in Tissues (PMID 26513566)
- [sodium arsenite results in increased positive regulation of thyroid hormone generation] which results in increased abundance of Thyroxine, in Tissues (PMID 26513566)
